MNXR171803: reaction in the MetaNetX namespace

Reaction: FADH2 + H(+) + (+)-malbrancheamide C = FAD + bromide + (+)-premalbrancheamide
Mass and charge balanced.

The same reaction in each source database:
- Rhea 62340: (+)-premalbrancheamide + bromide + FADH2 + O2 = (+)-malbrancheamide C + FAD + 2 H2O
